# dadAX

Organism: Escherichia coli K-12 MG1655
Source: RegulonDB 14.5
Location: 1237571-1239949, forward strand
Promoter sequences: the transcription start is the capital letter

Genes in order:
1. dadA (b1189): D-amino acid dehydrogenase
2. dadX (b1190): alanine racemase 2

Transcription units:
- dadA, dadX, from promoter dadAp2 (sigma70), start -46 from dadA, sequence cagctcaccataaaaaagccgcatgttgaataatattttcaactgagttatcaagatgtgAttagattattattcttttac; activated by CRP-cyclic-AMP; repressed by Lrp. Weak evidence, PMID 3920477, 7906689, 31964733, 32211022, 31992590.
- dadA, dadX, from promoter dadAp1 (sigma70), start -62 from dadA, sequence tcagggagatgtgagccagctcaccataaaaaagccgcatgttgaataatattttcaactGagttatcaagatgtgattag; activated by CRP-cyclic-AMP; repressed by Lrp, CRP-cyclic-AMP. Weak evidence, PMID 3920477, 7906689, 31964733, 32211022, 31992590.
- dadA, dadX, from promoter dadAp3 (sigma70), start -33 from dadA, sequence aaaagccgcatgttgaataatattttcaactgagttatcaagatgtgattagattattatTcttttactgtatctaccgtt; activated by CRP-cyclic-AMP; repressed by Lrp. Weak evidence, PMID 3920477, 7906689, 31964733, 32211022.
